Hedgehog takes a new “RHOad” to angiogenesis
Hedgehog takes a new “RHOad” to angiogenesis. Martin E. Fernandez-Zapico. Cell Cycle. 2010 Feb;9(4):646-647. PMC2869087, F1

Schematic representation of this novel proangiogenic Hedgehog signaling cascade in endothelial cells. Hedgehog promotes tube formation through a SMOOTHENED-Gi-RAC1-RHOA pathway. This cellular event is GLI independent and is accompanied by ligand dependent inhibition of PATCHED pro-apoptotic functions in endothelial cells.

Candidate Homo sapiens genes, from OCR of the figure and alias matching: ACTA1, RAC1, GNAT2, ACTG2, PTCH1, DHH, SHH, GNAT1, GNAZ, RHOA, ACTG1, GNAO1, ACTB, ACTA2, IHH, GNAT3, GNAI3, GNAI2, ACTC1, GNAI1, PTCH2
